Text mining of the figure suggests these Homo sapiens genes: IDH2

Caption: Painted citrate cycle map for the Arabidopsis DTT treatment example. Reduced levels of metabolites are found at the first part of the cycle (blue-colored metabolites), while increased concentrations are found on the second part of the pathway (red-colored metabolites). Black entry boxes represent significant regulation.
Paper: Paintomics: a web based tool for the joint visualization of transcriptomics and metabolomics data. Fernando García-Alcalde, et al. Bioinformatics. 2011 Jan 1;27(1):137-139. PMC3008637, F1
Pathway figure: Painted citrate cycle map for the Arabidopsis DTT treatment example
